Organism: Homo sapiens

## Subunits
Cyclin-C (CCNC, UniProt P24863). Component of the Mediator complex, a coactivator involved in regulated gene transcription of nearly all RNA polymerase II-dependent genes. Mediator functions as a bridge to convey information from gene-specific regulatory proteins to the basal RNA polymerase II transcription machinery. Mediator is recruited to promoters by direct interactions with regulatory proteins and serves as a scaffold for the assembly of a functional preinitiation complex with RNA polymerase II and the general transcription factors. Binds to and activates cyclin-dependent kinase CDK8 that phosphorylates the CTD (C-terminal domain) of the large subunit of RNA polymerase II (RNAp II), which may inhibit the formation of a transcription initiation complex.
Cell division protein kinase 8 (CDK8, UniProt P49336), EC 2.7.11.22; 2.7.11.23. Component of the Mediator complex, a coactivator involved in regulated gene transcription of nearly all RNA polymerase II-dependent genes. Mediator functions as a bridge to convey information from gene-specific regulatory proteins to the basal RNA polymerase II transcription machinery. Mediator is recruited to promoters by direct interactions with regulatory proteins and serves as a scaffold for the assembly of a functional preinitiation complex with RNA polymerase II and the general transcription factors. Phosphorylates the CTD (C-terminal domain) of the large subunit of RNA polymerase II (RNAp II), which may inhibit the formation of a transcription initiation complex. Phosphorylates CCNH leading to down-regulation of the TFIIH complex and transcriptional repression. Recruited through interaction with MAML1 to hyperphosphorylate the intracellular domain of NOTCH, leading to its degradation

Enzyme or complex: CDK8-CyclinC-Mediator complex